# alpha, beta-Pinene, borneol, anetholtrithion, d-camphene, cineole and fenchone
KEGG drug D07747
Also called: Rowatin (TN)

[Properties]
  Component: alpha-Pinene, beta-Pinene, Borneol, Anetholtrithion, d-Camphene, Cineole, Fenchone

[Efficacy]
  Anti-urolithic

[Cross-references]
  PubChem: 96024466
